CHUK (conserved helix-loop-helix ubiquitous kinase)
Signalling relations curated in SPIKE. Organism: Homo sapiens.

Member of: IKK (complex)
Upstream: AKT1 activates (+) CHUK [Haake 2009, PMID 19442713]
Upstream: NFKB1 activates (+) CHUK. Generated from PID catalysis pid_i_200487_activator_1 and reaction (pid_i_200487)
PID MAP
http://pid.nci.nih.gov/search/pathway_landing.shtml?pathway_id=nfkappabcanonicalpathway&pathway_name=Canonical NF-kappaB pathway&source=NCI-Nature curated&what=graphic&jpg=on&ppage=1
Upstream: MIR15A inhibits (-) CHUK by mrna stability [Li 2010, PMID 20711193] [Ma 2011, PMID 21502305]
Upstream: MIR223 inhibits (-) CHUK by mrna stability [Ma 2011, PMID 21502305] [Li 2010, PMID 20711193]
Upstream: mir16 fam inhibits (-) CHUK by mrna stability [Ma 2011, PMID 21502305] [Li 2010, PMID 20711193]
Upstream: MAP3K1 activates (+) CHUK by phosphorylation [Lee 1997, PMID 9008162]
Upstream: MAP3K2 activates (+) CHUK by phosphorylation [Zhao 1999, PMID 10085062]
Upstream: TBK1 activates (+) CHUK by phosphorylation [Tojima 2000, PMID 10783893]
Upstream: MAP3K3 activates (+) CHUK by phosphorylation [Zhao 1999, PMID 10085062]
Upstream: SRC activates (+) CHUK by phosphorylation [Huang 2003, PMID 12707358]
Upstream: AKT2 activates (+) CHUK by phosphorylation [Ozes 1999, PMID 10485710]
Upstream: MAP3K14 activates (+) CHUK by phosphorylation [Ling 1998, PMID 9520446]
Upstream: PRKCB activates (+) CHUK by phosphorylation [Saijo 2002, PMID 12070292]
Downstream: CHUK activates (+) NFKB1 by phosphorylation [Haake 2009, PMID 19442713]
Downstream: CHUK activates (+) NFKB2 by phosphorylation [Bonizzi 2004, PMID 15145317]
Downstream: CHUK activates (+) the regulation of NFkB by CREBBP, acting on CREBBP [Yamamoto 2003, PMID 12789342]
Downstream: CHUK activates (+) the regulation of NFkB Complex by CREBBP, acting on CREBBP [Yamamoto 2003, PMID 12789342]
Downstream: CHUK inhibits (-) the regulation of IRF5 by TRAF6 by phosphorylation, acting on IRF5 [Balkhi 2010, PMID 19786094]
Downstream: CHUK regulates (effect not stated) H3 by phosphorylation, acting on H3C7 [Reynaert 2006, PMID 16916935]
Downstream: CHUK inhibits (-) NFKB1 by phosphorylation [Lang 2003, PMID 12482991]
Downstream: CHUK inhibits (-) NFKBIB by phosphorylation [DiDonato 1997, PMID 9252186]
Downstream: CHUK activates (+) RELA by phosphorylation [Sakurai 1999, PMID 10521409]
Downstream: CHUK activates (+) H3-4 by phosphorylation [Diepersloot 1989, PMID 2789342]
Downstream: CHUK inhibits (-) IRF5 by phosphorylation [Balkhi 2010, PMID 19786094]
Downstream: CHUK inhibits (-) NFKBIA by phosphorylation [Rgnier 1997, PMID 9244310]
Interacts with: NCOA3 (Y2H) [PMID 11971985, 17145710]; PRKCQ [PMID 11120819]; HSPA1A (Y2H) [PMID 14743216, 17145710]; HSPA9 (Y2H) [PMID 14743216, 17145710]; HSP90AB1 (Y2H) [PMID 14743216, 17145710]; HSP90AA1 (Y2H) [PMID 11864612, 14743216, 17145710]; PRIM1 [PMID 14743216]; CHUK [PMID 9520446]; CHUK [PMID 9520446]; CREBBP (Y2H) [PMID 12789342, 17145710]; CLTC (Y2H) [PMID 14743216, 17145710]; RELA (Y2H) [PMID 8246997, 12842894, 17145710]; RELB (Y2H) [PMID 14743216, 17145710]; MYH14 (Y2H) [PMID 14743216, 17145710]; AKT1 [PMID 10485710]; PTPN11 [PMID 11136824]; ACTG1 [PMID 14743216]; EEF1A2 (Y2H) [PMID 14743216, 17145710]; CDC37 (Y2H) [PMID 11864612, 14743216, 17145710]; ELP1 (IP) [PMID 10747026, 16713569]; IKBKG (Y2H) [PMID 9751060, 14743216, 17145710, 17244613]; CALM3 (IP) [PMID 14743216]; ACTB (Y2H) [PMID 17145710]; CHEK1 (IP) [PMID 17962807]; MAP3K14 (Y2H) [PMID 9244310, 14743216, 17145710]
Interacts with: MAVS (Y2H) [PMID 16177806, 17145710]; MYL12A (IP) [PMID 14743216]; IKBKB (IP) [PMID 9751060, 11971985, 14743216, 16713569]; ITGA9 [PMID 14743216]; MYH10 (Y2H) [PMID 17145710]; MYH9 (Y2H) [PMID 14743216, 17145710]; MAP3K7 (Y2H) [PMID 2547194, 17145710]; SRC (Y2H) [PMID 12707358, 17145710]; SNAP91 [PMID 14743216]; CAPZA1 (Y2H) [PMID 17145710]; FKBP5 (Y2H) [PMID 14743216, 17145710]; NFKBIA (Y2H) [PMID 9244310, 9520446, 14743216, 17145710]; NFKB2 (Y2H) [PMID 14743216, 17145710]; NFKB1 (IP) [PMID 14743216, 16713569]; NFKBIB (Y2H) [PMID 14743216, 17145710]; NFKBIE (Y2H) [PMID 14743216, 17145710]; MYL6 (Y2H) [PMID 14743216, 17145710]; MYO1D (Y2H) [PMID 14743216, 17145710]; TUBA3C (Y2H) [PMID 14743216, 17145710]; TPM3 (Y2H) [PMID 14743216, 17145710]; TP53 (IP) [PMID 16713569]; TRAF6 [PMID 15836773]; TRAF2 (IP) [PMID 16713569]; MAP4K4 [PMID 9520446]; MAP3K3 (Y2H) [PMID 14743216, 17145710]
Interacts with: AKT2 [PMID 12048203]; TUBB [PMID 14743216]; NLRP4 [PMID 12093792]; TUBB4A (IP) [PMID 14743216]; PEBP1 [PMID 11585904]; UBE2E3 (IP) [PMID 16713569]